Reaction: H2O + Nitric oxide + Oxidized azurin <-> 2 H+ + Nitrite + Reduced azurin (SABIO-RK)
Pathways: Metabolic pathways; Microbial metabolism in diverse environments; Nitrogen metabolism
KEGG Reaction: R00785